S100A1: pathway-derived functional interactions
Reactome functional interaction network. Organism: Homo sapiens.

S100A1 acts on [activation] CHUK, IKBKB, IKBKG, SNAP23.
S100A1 is acted on by [expression control] TAL1.
S100A1 is functionally linked, without direction, to [same complex, shared input] BTK, IRAK1, IRAK2, IRAK4, LY96, MYD88, TIRAP, TLR4, TRAF6.
S100A1 is inhibited by (-) [inhibition] IRAK3, SIGIRR, SOCS1.